SLAMF6: innate immunity interactions
Curated in InnateDB. Organism: Homo sapiens.

- SH2D1A interacts with SLAMF6 (physical association). peptide array, PMID 19150402; affinity chromatography technology, PMID 11489943